Relations of Homo sapiens NOX5 in Comparative Toxicogenomics Database, through Pathway Commons
Pathway Commons computed the links between genes from records about chemicals. Many just mean that two genes share a chemical or a treatment in the cited papers.

NOX5 catalyses a step that precedes the step catalysed by AGT [PMID 17666345, 18556569]; IFNG [PMID 18556569, 28242320, 34352350]; INS [PMID 18556569, 20960276, 26364587]; NOS3 [PMID 18556569, 20562903]; TNF [PMID 18556569, 32613688].
NOX5 changes the state of BID [PMID 15126337, 18556569]; CASP3 [PMID 10222263, 15126337, 18556569]; CASP7 [PMID 10222263, 18556569]; CCL5 [PMID 13678430, 18556569]; CXCL10 [PMID 13678430, 18556569]; CYCS [PMID 10222263, 10356289, 10358093, 18556569]; GUCY1A1 [PMID 18556569]; GUCY1B1 [PMID 18556569]; HPRT1 [PMID 18556569, 22303861, 28454271]; IDO1 [PMID 16834326, 18556569]; IFNG [PMID 13678430, 18556569]; IL10 [PMID 13678430, 18556569]; IL5 [PMID 13678430, 18556569]; MT1A [PMID 10548558, 18556569]; PARP1 [PMID 10811113, 15126337, 16024610, 18556569]; PTK2 [PMID 9388267, 9706149, 9755104, 10811113, 10828028, 12606818 and 5 more]; TK1 [PMID 18556569, 22303861, 28454271]; TNF [PMID 13678430, 18556569].
NOX5 controls production of nitric oxide [PMID 18556569].
NOX5 has its expression controlled by TGFB1 [PMID 30165855].
NOX5 is affected by (+)-catechin [PMID 35883890]; 17beta-estradiol [PMID 23373633, 30165855]; 2,2',4,4'-Tetrabromodiphenyl ether [PMID 25305463]; CGP 52608 [PMID 28238834]; FR900359 [PMID 37730182]; benzo[a]pyrene [PMID 30157460]; benzo[e]pyrene [PMID 30157460]; bisphenol A [PMID 31715268]; chromium(6+) [PMID 21742780]; cyfluthrin [PMID 31330490]; dioxygen [PMID 35883890]; isoflavones [PMID 16365062]; melatonin [PMID 31330490]; methapyrilene [PMID 30157460]; methyl vanillate [PMID 35523312]; nitrogen dioxide [PMID 27206323]; sodium arsenite [PMID 28229933]; torcetrapib [PMID 25617244]; valproic acid [PMID 29154799].
NOX5 is in a complex with RORA.